The Oxygen-Regulated Protein (ORP) Family (TC 9.B.449)

Transporter Classification Database family. Class 9: Incompletely Characterized Transport Systems; subclass 9.B: Putative transport proteins. 5 transport systems.

9.B.449.1.1  The Oxygen-Regulated Protein, ORP, protein of 2156 aas in length with possibly as many as 3 hydrophobic regions long enough to be TMSs, one at residue 210, one at residue 1130 and one at residue 1250. It is also called microtubule-associated protein, and it regulates the stability and length of the microtubule-based axoneme of photoreceptors. It is required for the differentiation of photoreceptor cells and plays a role in the organization of the outer segment of rod and cone photoreceptors ensuring the correct orientation and higher-order stacking of outer segment disks along the photoreceptor axoneme.
Example: ORP of Homo sapiens
Protein: RP1 (P56715) - Oxygen-regulated protein 1 - Homo sapiens (Human) - 1 TMS - Cytoplasm

9.B.449.1.2  Retinitis pigmentosa 1-like 1 protein isoform X48 of 2364 aas and possibly 0 TMSs.
Example: RP1 isoforms X48 of Accipiter gentilis (Northern goshawk)
Protein: XP_049675161 - XP_049675161.1 retinitis pigmentosa 1-like 1 protein isoform X48 - Accipiter gentilis

9.B.449.1.3  Uncharacterized protein of 1875 aas. This protein shows 4 regions of sequence similarity with TC# 9.B.449.1.2. Regions 1 and 2 in both proteins are in the same order, but regions 3 and 4 are inverted as revealed using TC BLAST. This could be real or atifacual doe to sequencing errors.
Example: UP of Ovis aries
Protein: KAI4588768.1 - hypothetical protein MJG53_003176 - Ovis ammon polii x Ovis aries

9.B.449.1.4  Dehydrin ERD10, LTI (low temperature induced) protein, designated LTI29, LTI45 and LTI49, of 260 aas and 0 TMSs. Chaperone activities of ERD10 and ERD14, two disordered stress-related plant proteins, have been documented (Kovacs et al. 2008).
Example: ERD10 of Arabidopsis thaliana
Substrates: protein
Protein: ERD10 (P42759) - Dehydrin ERD10 - Arabidopsis thaliana (Mouse-ear cress)

9.B.449.1.5  Dehydrin, ERD14, of 185 aas with 0 TMSs. It is an intrinsically disordered protein acting as a chaperone which prevents heat-induced aggregation and/or inactivation of various substrates, and it binds to acidic phospholipid vesicles without affecting membrane fluidity (Kovacs et al. 2008).
Example: ERD14 of Arabidopsis thaliana
Protein: ERD14 (P42763) - Dehydrin ERD14 - Arabidopsis thaliana (Mouse-ear cress)